Carbon Tetrachloride (part 12 of 15)
Mus musculus, Comparative Toxicogenomics Database, MeSH D002251

- [Ethanol co-treated with Carbon Tetrachloride co-treated with 4-O-methylhonokiol] results in increased expression of TNF mRNA (PMID 28689299)
- evodiamine inhibits the reaction [Carbon Tetrachloride results in increased expression of TNF mRNA] (PMID 34218553)
- evodiamine inhibits the reaction [Carbon Tetrachloride results in increased expression of TNF protein] (PMID 34218553)
- ferulic acid inhibits the reaction [Carbon Tetrachloride results in increased expression of TNF mRNA] (PMID 21291945)
- ferulic acid inhibits the reaction [Carbon Tetrachloride results in increased expression of TNF protein] (PMID 21291945)
- Flavonoids inhibits the reaction [Carbon Tetrachloride results in increased expression of TNF mRNA] (PMID 23279844)
- fuzheng huayu inhibits the reaction [Carbon Tetrachloride results in increased expression of TNF mRNA] (PMID 38042390)
- ganoderic acid A inhibits the reaction [Carbon Tetrachloride results in increased expression of TNF protein] (PMID 34029542)
- ginkgolide A inhibits the reaction [Carbon Tetrachloride results in increased expression of TNF protein] (PMID 31697926)
- ginsenoside Rg1 inhibits the reaction [Carbon Tetrachloride results in increased expression of TNF protein] (PMID 29964319)
- Glycyrrhizic Acid inhibits the reaction [Carbon Tetrachloride results in increased expression of TNF mRNA] (PMID 17917259)
- Glycyrrhizic Acid inhibits the reaction [Carbon Tetrachloride results in increased expression of TNF protein] (PMID 17917259)
- hesperetin analog inhibits the reaction [Carbon Tetrachloride results in increased expression of TNF mRNA] (PMID 28428136)
- hesperetin analog inhibits the reaction [Carbon Tetrachloride results in increased expression of TNF protein] (PMID 28428136)
- Ivermectin inhibits the reaction [Carbon Tetrachloride results in increased expression of TNF mRNA] (PMID 36555680)
- lactucin inhibits the reaction [Carbon Tetrachloride results in increased expression of TNF protein] (PMID 39164375)
- Lipids inhibits the reaction [Carbon Tetrachloride results in increased expression of TNF protein] (PMID 25445725)
- Metformin inhibits the reaction [Carbon Tetrachloride results in increased expression of TNF protein] (PMID 24717679)
- myricitrin inhibits the reaction [Carbon Tetrachloride results in increased expression of TNF protein] (PMID 25656916)
- obeticholic acid inhibits the reaction [Carbon Tetrachloride results in increased expression of TNF mRNA] (PMID 27865854)
- Plant Extracts inhibits the reaction [Carbon Tetrachloride results in increased expression of TNF mRNA] (PMID 20589743, 23279844, 23994094)
- Plant Extracts inhibits the reaction [Carbon Tetrachloride results in increased expression of TNF protein] (PMID 25871905)
- Quercetin inhibits the reaction [Carbon Tetrachloride results in increased expression of TNF protein] (PMID 22902988)
- rossicaside B inhibits the reaction [Carbon Tetrachloride results in increased expression of and results in increased secretion of TNF protein] (PMID 19793341)
- Rutin inhibits the reaction [Carbon Tetrachloride results in increased expression of TNF protein] (PMID 22902988)
- ruxolitinib inhibits the reaction [Carbon Tetrachloride results in increased expression of and results in increased secretion of TNF protein] (PMID 24973641)
- Saponins inhibits the reaction [Carbon Tetrachloride results in increased expression of TNF mRNA] (PMID 23994094)
- SC 560 promotes the reaction [Carbon Tetrachloride results in increased expression of TNF protein] (PMID 25432964)
- Silymarin inhibits the reaction [Carbon Tetrachloride results in increased expression of TNF mRNA] (PMID 28428136)
- Silymarin inhibits the reaction [Carbon Tetrachloride results in increased expression of TNF protein] (PMID 25871905, 29250925, 32956689)
- S-methylisothiopseudouronium analog inhibits the reaction [Carbon Tetrachloride results in increased expression of TNF mRNA] (PMID 16874658)
- tetramethylpyrazine inhibits the reaction [Carbon Tetrachloride results in increased expression of TNF protein] (PMID 27477297)
- tianhuang inhibits the reaction [Carbon Tetrachloride results in increased expression of TNF mRNA] (PMID 38042390)
- [TRP53BP2 protein affects the susceptibility to Carbon Tetrachloride] which affects the expression of TNF mRNA (PMID 31513885)
- Verteporfin inhibits the reaction [[calcipotriene co-treated with Carbon Tetrachloride] results in increased expression of TNF mRNA] (PMID 38992766)
- Verteporfin inhibits the reaction [Carbon Tetrachloride results in increased expression of TNF mRNA] (PMID 38992766)
- Vildagliptin inhibits the reaction [Carbon Tetrachloride results in increased expression of TNF protein] (PMID 32956689)
- [Carbon Tetrachloride co-treated with Ethanol] results in increased expression of TNFAIP8L2 mRNA (PMID 30517762)
- [Carbon Tetrachloride co-treated with Ethanol] results in increased expression of TNFRSF10B mRNA (PMID 30517762)
- TNFRSF1B gene mutant form results in decreased susceptibility to Carbon Tetrachloride (PMID 15760680)
- Glatiramer Acetate promotes the reaction [Carbon Tetrachloride results in increased expression of TNFSF10 mRNA] (PMID 17038628)
- Glatiramer Acetate promotes the reaction [Carbon Tetrachloride results in increased expression of TNFSF10 protein] (PMID 17038628)
- [Carbon Tetrachloride co-treated with Ethanol] results in decreased expression of TOB1 mRNA (PMID 30517762)
- [calcipotriene co-treated with Carbon Tetrachloride] results in increased expression of TOP2A mRNA (PMID 38992766)
- [Verteporfin co-treated with calcipotriene] inhibits the reaction [Carbon Tetrachloride results in increased expression of TOP2A mRNA] (PMID 38992766)
- Verteporfin inhibits the reaction [[calcipotriene co-treated with Carbon Tetrachloride] results in increased expression of TOP2A mRNA] (PMID 38992766)
- Verteporfin inhibits the reaction [Carbon Tetrachloride results in increased expression of TOP2A mRNA] (PMID 38992766)
- [sarpogrelate co-treated with Carbidopa] inhibits the reaction [Carbon Tetrachloride results in increased expression of TPH1 mRNA] (PMID 35202708)
- [sarpogrelate co-treated with Carbidopa] inhibits the reaction [Carbon Tetrachloride results in increased expression of TPH1 protein] (PMID 35202708)
- sarpogrelate inhibits the reaction [Carbon Tetrachloride results in increased expression of TPH1 mRNA] (PMID 35202708)
- sarpogrelate inhibits the reaction [Carbon Tetrachloride results in increased expression of TPH1 protein] (PMID 35202708)
- [Carbon Tetrachloride co-treated with Ethanol] results in increased expression of TREML2 mRNA (PMID 30517762)
- [Carbon Tetrachloride co-treated with Ethanol] results in increased expression of TRIM16 mRNA (PMID 30517762)
- [Diethylnitrosamine co-treated with Carbon Tetrachloride] results in decreased expression of TRP53 protein (PMID 38798245)
- [Gemcitabine co-treated with olsalazine] inhibits the reaction [[Diethylnitrosamine co-treated with Carbon Tetrachloride] results in decreased expression of TRP53 protein] (PMID 38798245)
- Lipids inhibits the reaction [Carbon Tetrachloride results in increased expression of TRP53 protein] (PMID 25445725)
- Rutin inhibits the reaction [Carbon Tetrachloride results in increased expression of TRP53 protein] (PMID 29522708)
- TRP53BP2 protein results in increased susceptibility to Carbon Tetrachloride (PMID 31513885)
- ganoderic acid A inhibits the reaction [Carbon Tetrachloride results in decreased expression of TXN protein] (PMID 34029542)
- Quercetin inhibits the reaction [Carbon Tetrachloride results in decreased expression of TXN1 mRNA] (PMID 25471833)
- Quercetin inhibits the reaction [Carbon Tetrachloride results in decreased expression of TXN2 mRNA] (PMID 25471833)
- Quercetin inhibits the reaction [Carbon Tetrachloride results in decreased expression of TXNRD1 mRNA] (PMID 25471833)
- Quercetin inhibits the reaction [Carbon Tetrachloride results in decreased expression of TXNRD2 mRNA] (PMID 25471833)
- [alisol B co-treated with Dietary Fats co-treated with Carbon Tetrachloride] results in increased expression of UGT1A1 mRNA (PMID 35745142)
- [Carbon Tetrachloride co-treated with Tamoxifen] affects the expression of UGT1A1 mRNA (PMID 29974145)
- [Carbon Tetrachloride co-treated with Ethanol] results in increased expression of UHRF1 mRNA (PMID 30517762)
- [Carbon Tetrachloride co-treated with Ethanol] results in increased expression of UNC119 mRNA (PMID 30517762)
- [Carbon Tetrachloride co-treated with Ethanol] results in increased expression of VCAM1 mRNA (PMID 30517762)
- [Carbon Tetrachloride co-treated with Cadmium] results in increased expression of VEGFA mRNA (PMID 33866181)
- [Carbon Tetrachloride co-treated with Cadmium] results in increased expression of VEGFA protein (PMID 33866181)
- [Carbon Tetrachloride co-treated with Diethylnitrosamine] results in decreased expression of VEGFA mRNA (PMID 26778414)
- curcumol inhibits the reaction [Carbon Tetrachloride results in increased expression of VEGFA protein] (PMID 33549628)
- [Carbon Tetrachloride co-treated with Ethanol] results in increased expression of VLDLR mRNA (PMID 30517762)
- [Carbon Tetrachloride co-treated with Ethanol] results in increased expression of VWF mRNA (PMID 30517762)
- curcumol inhibits the reaction [Carbon Tetrachloride results in increased expression of VWF protein] (PMID 33549628)
- [Carbon Tetrachloride co-treated with Ethanol] results in increased expression of WEE1 mRNA (PMID 30517762)
- Carbon Tetrachloride promotes the reaction [Nicotine results in increased expression of WNT4 mRNA] (PMID 35411647)
- Carbon Tetrachloride promotes the reaction [Nicotine results in increased expression of WNT4 protein] (PMID 35411647)
- Nicotine promotes the reaction [Carbon Tetrachloride results in increased expression of WNT4 mRNA] (PMID 33640489, 35411647)
- Nicotine promotes the reaction [Carbon Tetrachloride results in increased expression of WNT4 protein] (PMID 33640489, 35411647)
- 1-trifluoromethoxyphenyl-3-(1-propionylpiperidine-4-yl)urea inhibits the reaction [Carbon Tetrachloride results in increased expression of XBP1 mRNA] (PMID 25827057)
- 1-trifluoromethoxyphenyl-3-(1-propionylpiperidine-4-yl)urea inhibits the reaction [Carbon Tetrachloride results in increased expression of XBP1 protein] (PMID 25827057)
- STF 083010 inhibits the reaction [Carbon Tetrachloride results in increased splicing of XBP1 mRNA] (PMID 30538632)
- [Carbon Tetrachloride co-treated with Ethanol] results in decreased expression of XIRP1 mRNA (PMID 30517762)
- GANT 61 inhibits the reaction [Carbon Tetrachloride results in increased expression of YAP1 mRNA] (PMID 32996673)
- GANT 61 inhibits the reaction [Carbon Tetrachloride results in increased expression of YAP1 protein] (PMID 32996673)
- [Carbon Tetrachloride co-treated with Ethanol] results in increased expression of YWHAH mRNA (PMID 30517762)
- [Carbon Tetrachloride co-treated with Ethanol] results in decreased expression of ZBTB32 mRNA (PMID 30517762)

Effects on cell and tissue processes:
- Carbon Tetrachloride results in increased alanine biosynthetic process, in Portal Vein, Plasma (PMID 26639393)
- Carbon Tetrachloride results in increased alanine biosynthetic process, in Hepatic Veins, Plasma (PMID 26639393)
- Carbon Tetrachloride results in increased alanine biosynthetic process, in Heart, Blood (PMID 26639393)
- ATG5 protein inhibits the reaction [curcumol inhibits the reaction [Carbon Tetrachloride results in increased alkaline phosphatase activity]], in Serum (PMID 33549628)
- ATG5 protein promotes the reaction [Carbon Tetrachloride results in increased alkaline phosphatase activity], in Serum (PMID 33549628)
- Carbon Tetrachloride results in increased alkaline phosphatase activity, in Serum (PMID 32956689, 33549628, 36310519)
- Colchicine inhibits the reaction [Carbon Tetrachloride results in increased alkaline phosphatase activity], in Serum (PMID 38348705)
- curcumol inhibits the reaction [Carbon Tetrachloride results in increased alkaline phosphatase activity], in Serum (PMID 33549628)
- [[EGF protein co-treated with Oncostatin M co-treated with Dexamethasone co-treated with Niacinamide co-treated with Ascorbic Acid] affects the reaction [[HGF protein co-treated with Dimethyl Sulfoxide co-treated with Butyric Acid] results in increased hepatocyte differentiation]] affects the reaction [Carbon Tetrachloride affects alkaline phosphatase activity], in Embryonic Stem Cells (PMID 23108452)
- KLF5 protein inhibits the reaction [curcumol inhibits the reaction [Carbon Tetrachloride results in increased alkaline phosphatase activity]], in Serum (PMID 33549628)
- KLF5 protein promotes the reaction [Carbon Tetrachloride results in increased alkaline phosphatase activity], in Serum (PMID 33549628)
- tanshinone inhibits the reaction [Carbon Tetrachloride results in increased alkaline phosphatase activity], in Serum (PMID 38348705)
- Taurine inhibits the reaction [Carbon Tetrachloride results in increased alkaline phosphatase activity], in Serum (PMID 36310519)
- alisol B 23-acetate inhibits the reaction [Carbon Tetrachloride results in decreased antioxidant activity], in Liver (PMID 37573684)
- Carbon Tetrachloride results in decreased antioxidant activity, in Liver (PMID 37573684)
- Colchicine inhibits the reaction [Carbon Tetrachloride results in decreased antioxidant activity], in Liver (PMID 37573684)
- pregna-4,17-diene-3,16-dione inhibits the reaction [alisol B 23-acetate inhibits the reaction [Carbon Tetrachloride results in decreased antioxidant activity]], in Liver (PMID 37573684)
- Carbon Tetrachloride affects apoptotic DNA fragmentation, in Liver (PMID 23279844)
- Flavonoids inhibits the reaction [Carbon Tetrachloride results in increased apoptotic DNA fragmentation], in Liver (PMID 23279844)
- Plant Extracts inhibits the reaction [Carbon Tetrachloride results in increased apoptotic DNA fragmentation], in Liver (PMID 23279844)
- AK-1 compound inhibits the reaction [Carbon Tetrachloride results in increased apoptotic process], in Liver (PMID 32063085)
- Carbidopa inhibits the reaction [Carbon Tetrachloride results in increased apoptotic process], in Liver (PMID 35202708)
- Carbidopa promotes the reaction [sarpogrelate inhibits the reaction [Carbon Tetrachloride results in increased apoptotic process]], in Liver (PMID 35202708)
- Carbon Tetrachloride results in increased apoptotic process, in Liver, Hepatocytes (PMID 27865854)
- Carbon Tetrachloride results in increased apoptotic process, in Kidney (PMID 29522708)
- Carbon Tetrachloride results in increased apoptotic process, in Liver (PMID 31513885, 32063085, 35202708)
- obeticholic acid inhibits the reaction [Carbon Tetrachloride results in increased apoptotic process], in Liver, Hepatocytes (PMID 27865854)
- Rutin inhibits the reaction [Carbon Tetrachloride results in increased apoptotic process], in Kidney (PMID 29522708)
- sarpogrelate inhibits the reaction [Carbon Tetrachloride results in increased apoptotic process], in Liver (PMID 35202708)
- sarpogrelate promotes the reaction [Carbidopa inhibits the reaction [Carbon Tetrachloride results in increased apoptotic process]], in Liver (PMID 35202708)
- TRP53BP2 protein affects the reaction [Carbon Tetrachloride results in increased apoptotic process], in Liver (PMID 31513885)
- Carbon Tetrachloride results in decreased arginine biosynthetic process, in Portal Vein, Plasma (PMID 26639393)
- Carbon Tetrachloride results in decreased arginine biosynthetic process, in Hepatic Veins, Plasma (PMID 26639393)
- Carbon Tetrachloride results in decreased arginine biosynthetic process, in Heart, Blood (PMID 26639393)
- Carbon Tetrachloride results in increased asparagine biosynthetic process, in Portal Vein, Plasma (PMID 26639393)
- Carbon Tetrachloride results in increased asparagine biosynthetic process, in Hepatic Veins, Plasma (PMID 26639393)
- Carbon Tetrachloride results in increased asparagine biosynthetic process, in Heart, Blood (PMID 26639393)
- Carbon Tetrachloride results in increased aspartate biosynthetic process, in Portal Vein, Plasma (PMID 26639393)
- Carbon Tetrachloride results in increased aspartate biosynthetic process, in Hepatic Veins, Plasma (PMID 26639393)
- Carbon Tetrachloride results in increased aspartate biosynthetic process, in Heart, Blood (PMID 26639393)
- Carbon Tetrachloride results in increased aspartate catabolic process, in Serum (PMID 23279844)
- Flavonoids inhibits the reaction [Carbon Tetrachloride results in increased aspartate catabolic process], in Serum (PMID 23279844)
- Plant Extracts inhibits the reaction [Carbon Tetrachloride results in increased aspartate catabolic process], in Serum (PMID 23279844)
- Acetaminophen promotes the reaction [Carbon Tetrachloride results in decreased ATP biosynthetic process], in Liver (PMID 29873576)
- Carbon Tetrachloride results in decreased ATP biosynthetic process, in Liver (PMID 29873576)
- [Carbidopa co-treated with sarpogrelate] inhibits the reaction [[Carbon Tetrachloride affects ATP metabolic process] which results in decreased abundance of Adenosine Triphosphate], in Liver (PMID 35202708)
- Carbidopa inhibits the reaction [[Carbon Tetrachloride affects ATP metabolic process] which results in decreased abundance of Adenosine Triphosphate], in Liver (PMID 35202708)
- Carbon Tetrachloride affects ATP metabolic process, in Liver (PMID 35202708)
- [Carbon Tetrachloride affects ATP metabolic process] which results in decreased abundance of Adenosine Triphosphate, in Liver (PMID 35202708)
- [sarpogrelate co-treated with Carbidopa] inhibits the reaction [[Carbon Tetrachloride affects ATP metabolic process] which results in decreased abundance of Adenosine Triphosphate], in Liver (PMID 35202708)
- sarpogrelate inhibits the reaction [[Carbon Tetrachloride affects ATP metabolic process] which results in decreased abundance of Adenosine Triphosphate], in Liver (PMID 35202708)
- Carbon Tetrachloride affects behavioral response to ethanol (PMID 31870920)
- alisol B 23-acetate inhibits the reaction [Carbon Tetrachloride results in increased bilirubin transport], in Liver (PMID 37573684)
- Carbon Tetrachloride affects bilirubin transport, in Blood (PMID 29250925)
- [Carbon Tetrachloride affects bilirubin transport] which results in increased abundance of Bilirubin, in Blood (PMID 29250925)
- Carbon Tetrachloride results in increased bilirubin transport, in Serum (PMID 27318789)
- Carbon Tetrachloride results in increased bilirubin transport, in Plasma (PMID 31697926)
- Carbon Tetrachloride results in increased bilirubin transport, in Liver (PMID 37573684)
- [Carbon Tetrachloride results in increased bilirubin transport] which results in increased abundance of Bilirubin, in Serum (PMID 27318789)
- Colchicine inhibits the reaction [Carbon Tetrachloride results in increased bilirubin transport], in Liver (PMID 37573684)
- cucurbitacin B inhibits the reaction [Carbon Tetrachloride affects bilirubin transport], in Blood (PMID 29250925)
- cucurbitacin B inhibits the reaction [[Carbon Tetrachloride affects bilirubin transport] which results in increased abundance of Bilirubin], in Blood (PMID 29250925)
- ginkgolide A inhibits the reaction [Carbon Tetrachloride results in increased bilirubin transport], in Plasma (PMID 31697926)
- puerarin inhibits the reaction [Carbon Tetrachloride results in increased bilirubin transport], in Serum (PMID 27318789)
- puerarin inhibits the reaction [[Carbon Tetrachloride results in increased bilirubin transport] which results in increased abundance of Bilirubin], in Serum (PMID 27318789)
- Silymarin inhibits the reaction [Carbon Tetrachloride affects bilirubin transport], in Blood (PMID 29250925)
- Silymarin inhibits the reaction [[Carbon Tetrachloride affects bilirubin transport] which results in increased abundance of Bilirubin], in Blood (PMID 29250925)
- [AADAC protein affects the susceptibility to Carbon Tetrachloride] which affects cell death, in Liver (PMID 39367970)
- Carbon Tetrachloride results in decreased cell differentiation, in Liver, Capillaries, Endothelial Cells (PMID 29044176)
- Carbon Tetrachloride results in decreased cell growth, in Hepatocytes, Cells, Cultured (PMID 29964319)
- ginsenoside Rg1 inhibits the reaction [Carbon Tetrachloride results in decreased cell growth], in Hepatocytes, Cells, Cultured (PMID 29964319)
- Carbon Tetrachloride results in increased cell migration, in Macrophages (PMID 24973641)
- Carbon Tetrachloride results in increased cell migration, in Liver, Neutrophils (PMID 24639359)
- Carbon Tetrachloride results in increased cell migration, in Hepatic Stellate Cells (PMID 38936533)
- HIF1A protein affects the reaction [Carbon Tetrachloride results in increased cell migration], in Liver, Neutrophils (PMID 24639359)
- ruxolitinib inhibits the reaction [Carbon Tetrachloride results in increased cell migration], in Macrophages (PMID 24973641)
- Carbon Tetrachloride results in decreased cell population proliferation, in Liver (PMID 25871905)
- Carbon Tetrachloride results in decreased cell population proliferation, in Liver, Hepatocytes (PMID 29964319)
- Carbon Tetrachloride results in increased cell population proliferation, in Liver (PMID 20100483, 38936533)
- Carbon Tetrachloride results in increased cell population proliferation, in Hepatic Stellate Cells (PMID 31816328)
- cryptotanshinone inhibits the reaction [Carbon Tetrachloride results in increased cell population proliferation], in Liver (PMID 38936533)
- GANT 61 inhibits the reaction [Carbon Tetrachloride results in increased cell population proliferation], in Hepatic Stellate Cells (PMID 31816328)
- ginsenoside Rg1 inhibits the reaction [Carbon Tetrachloride results in decreased cell population proliferation], in Liver, Hepatocytes (PMID 29964319)
- palbociclib inhibits the reaction [Carbon Tetrachloride results in increased cell population proliferation], in Liver (PMID 20100483)
- Plant Extracts inhibits the reaction [Carbon Tetrachloride results in decreased cell population proliferation], in Liver (PMID 25871905)
- Silymarin inhibits the reaction [Carbon Tetrachloride results in decreased cell population proliferation], in Liver (PMID 25871905)
- [Acetaminophen co-treated with Carbon Tetrachloride] affects cell redox homeostasis, in Liver (PMID 29873576)
- Carbon Tetrachloride results in increased cellular lipid catabolic process, in Liver (PMID 24717679)
- Metformin inhibits the reaction [Carbon Tetrachloride results in increased cellular lipid catabolic process], in Liver (PMID 24717679)
- Carbon Tetrachloride results in increased cellular response to DNA damage stimulus, in Liver (PMID 29777724)
- Carbon Tetrachloride results in increased ceramide biosynthetic process, in Kidney (PMID 29522708)
- Rutin inhibits the reaction [Carbon Tetrachloride results in increased ceramide biosynthetic process], in Kidney (PMID 29522708)
- Carbon Tetrachloride results in decreased cholesterol homeostasis, in Blood (PMID 29250925)
- [Carbon Tetrachloride results in decreased cholesterol homeostasis] which results in increased abundance of Cholesterol, in Blood (PMID 29250925)
- cucurbitacin B inhibits the reaction [Carbon Tetrachloride results in decreased cholesterol homeostasis], in Blood (PMID 29250925)
- cucurbitacin B inhibits the reaction [[Carbon Tetrachloride results in decreased cholesterol homeostasis] which results in increased abundance of Cholesterol], in Blood (PMID 29250925)
- Silymarin inhibits the reaction [Carbon Tetrachloride results in decreased cholesterol homeostasis], in Blood (PMID 29250925)
- Silymarin inhibits the reaction [[Carbon Tetrachloride results in decreased cholesterol homeostasis] which results in increased abundance of Cholesterol], in Blood (PMID 29250925)
- 3-methylquercetin inhibits the reaction [Carbon Tetrachloride results in increased collagen biosynthetic process], in Liver (PMID 27151496)
- Carbon Tetrachloride results in increased collagen biosynthetic process, in Liver (PMID 27151496, 31830547, 38936533)
- [Carbon Tetrachloride results in increased collagen biosynthetic process] which results in increased abundance of Hydroxyproline, in Liver (PMID 38936533)
- cryptotanshinone inhibits the reaction [[Carbon Tetrachloride results in increased collagen biosynthetic process] which results in increased abundance of Hydroxyproline], in Liver (PMID 38936533)
- hemistepsin inhibits the reaction [Carbon Tetrachloride results in increased collagen biosynthetic process], in Liver (PMID 31830547)
- Reserpine inhibits the reaction [Carbon Tetrachloride results in increased collagen biosynthetic process], in Liver (PMID 39800144)
- Silymarin inhibits the reaction [Carbon Tetrachloride results in increased collagen biosynthetic process], in Liver (PMID 39800144)
- stattic inhibits the reaction [[Carbon Tetrachloride results in increased collagen biosynthetic process] which results in increased abundance of Hydroxyproline], in Liver (PMID 38936533)
- 5-(3-(4-(4-benzylpiperazin-1-yl)-N-(4-phenylthiazol-2-yl))propanamide inhibits the reaction [Carbon Tetrachloride results in increased collagen fibril organization], in Liver (PMID 35101388)
- ANXA6 mRNA affects the reaction [Carbon Tetrachloride results in increased collagen fibril organization], in Liver (PMID 35483553)
- calcipotriene promotes the reaction [Carbon Tetrachloride results in increased collagen fibril organization], in Liver (PMID 38992766)
- [Carbon Tetrachloride co-treated with Cadmium] results in increased collagen fibril organization, in Liver (PMID 33866181)
- Carbon Tetrachloride results in increased collagen fibril organization, in Liver (PMID 31816328, 33309619, 33866181)
- [Carbon Tetrachloride results in increased collagen fibril organization] which results in increased abundance of Hydroxyproline, in Liver (PMID 38348705, 38925513)
- [Carbon Tetrachloride results in increased collagen fibril organization] which results in increased expression of COL1A1 protein, in Liver (PMID 35405287)
- Colchicine inhibits the reaction [Carbon Tetrachloride results in increased collagen fibril organization], in Liver (PMID 38348705)
- Colchicine inhibits the reaction [[Carbon Tetrachloride results in increased collagen fibril organization] which results in increased abundance of Hydroxyproline], in Liver (PMID 38348705)
- fuzheng huayu inhibits the reaction [Carbon Tetrachloride results in increased collagen fibril organization], in Liver (PMID 37003405, 38042390)
- GANT 61 inhibits the reaction [Carbon Tetrachloride results in increased collagen fibril organization], in Liver (PMID 31816328)
- Ivermectin inhibits the reaction [Carbon Tetrachloride results in increased collagen fibril organization], in Liver (PMID 36555680)
- lycorine inhibits the reaction [Carbon Tetrachloride results in increased collagen fibril organization], in Liver (PMID 38925513)
- lycorine inhibits the reaction [[Carbon Tetrachloride results in increased collagen fibril organization] which results in increased abundance of Hydroxyproline], in Liver (PMID 38925513)
- NAMPT protein inhibits the reaction [Carbon Tetrachloride results in increased collagen fibril organization], in Liver (PMID 34752167)
- Nicotinamide Mononucleotide inhibits the reaction [Carbon Tetrachloride results in increased collagen fibril organization], in Liver (PMID 34752167)
- Sirolimus inhibits the reaction [Carbon Tetrachloride results in increased collagen fibril organization], in Liver (PMID 35405287)
- tanshinone inhibits the reaction [Carbon Tetrachloride results in increased collagen fibril organization], in Liver (PMID 38348705)
- tanshinone inhibits the reaction [[Carbon Tetrachloride results in increased collagen fibril organization] which results in increased abundance of Hydroxyproline], in Liver (PMID 38348705)
- tianhuang inhibits the reaction [Carbon Tetrachloride results in increased collagen fibril organization], in Liver (PMID 38042390)
- Ursolic Acid inhibits the reaction [Carbon Tetrachloride results in increased collagen fibril organization], in Liver (PMID 39500482)
- Verteporfin inhibits the reaction [calcipotriene promotes the reaction [Carbon Tetrachloride results in increased collagen fibril organization]], in Liver (PMID 38992766)
